MNXR162197: Phospholipase D (20:5(5Z,8Z,11Z,14Z,17Z)/18:2(9Z,12Z)) (phosphatidylethanolamine)

Reaction: 1-5,8,11,14,17-eicosapentaenoyl-2-9,12-octadecadienoyl-sn-glycerol-3-phosphate + ethanolamine = Phosphatidylethanolamine(20:5(5Z,8Z,11Z,14Z,17Z)/18:2(9Z,12Z)) + H2O
Not balanced or not checked.
Compounds:
- 1-5,8,11,14,17-eicosapentaenoyl-2-9,12-octadecadienoyl-sn-glycerol-3-phosphate (MNXM1093577; biggM:pa205n3182n6)
- ethanolamine (MNXM218; chebi:57603), C2H8NO, charge 1, SMILES [NH3+]CCO
- Phosphatidylethanolamine(20:5(5Z,8Z,11Z,14Z,17Z)/18:2(9Z,12Z)) (MNXM1093904; biggM:pe205n3182n6)
- H2O (WATER; mnx:WATER), H2O, charge 0, SMILES [H]O[H]

The same reaction in each source database:
- BiGG PLDPE_EPA_LNA_c (Phospholipase D (20:5(5Z,8Z,11Z,14Z,17Z)/18:2(9Z,12Z)) (phosphatidylethanolamine)): Ethanolamine + H+ + 1-5,8,11,14,17-eicosapentaenoyl-2-9,12-octadecadienoyl-sn-glycerol-3-phosphate = H2O H2O + Phosphatidylethanolamine(20:5(5Z,8Z,11Z,14Z,17Z)/18:2(9Z,12Z))
